Lsm4: innate immunity interactions
Curated in InnateDB. Organism: Mus musculus.

Stat4 interacts with Lsm4 (transcriptional regulation; Lsm4 dna). chromatin immunoprecipitation array, CD4-positive helper T cell, PMID 19710469